Purine metabolism in an organism that the file does not name
Subsystem of Published model iPP668, a genome-scale metabolic model of an organism that the file does not name. It holds 2 reactions.
The model file names no subsystems; reactions are grouped by the subsystem or pathway that their identifiers have in BiGG, VMH, KEGG or MetaCyc, so a group may be only a fragment of its pathway.

reaction | equation | compartment | EC | gene rule | PMID
Adenylate kinase  mitochondrial | amp + atp ⇌ 2 adp | mitochondria | 2.7.4.3 | - | -
Nucleoside diphosphate kinase  ATPIDP | atp + idp ⇌ adp + itp | cytoplasm | 2.7.4.6 | - | -